BTG4: pathway-derived functional interactions
Reactome functional interaction network. Organism: Homo sapiens.

BTG4 is functionally linked, without direction, to [same complex, shared input] CNOT1, CNOT10, CNOT11, CNOT2, CNOT3, CNOT4, CNOT6, CNOT6L, CNOT7, CNOT9, EIF4A1, EIF4A2, EIF4A3, EIF4B, EIF4E, EIF4G1, PABPC1, PABPN1L, PAIP1, TNKS1BP1.